MNXR119822: reaction in the MetaNetX namespace

Reaction: 4,6-dihydroxy-2-(hydroxymethyl)-3,5-dimethylbenzoate (MNXM147808) + H(+) (MNXM1) = 5,7-dihydroxy-4,6-dimethylphthalide (MNXM147844) + H2O (WATER)
Mass and charge balanced.
Compounds:
- 4,6-dihydroxy-2-(hydroxymethyl)-3,5-dimethylbenzoate (MNXM147808; chebi:232429), C10H11O5, charge -1, SMILES CC1=C(O)C(C)=C(O)C(C(=O)[O-])=C1CO
- H(+) (MNXM1; mnx:PROTON), H, charge 1, SMILES [H+]
- 5,7-dihydroxy-4,6-dimethylphthalide (MNXM147844; chebi:232027), C10H10O4, charge 0, SMILES CC1=C(O)C(C)=C(O)C2=C1COC2=O
- H2O (WATER; mnx:WATER), H2O, charge 0, SMILES [H]O[H]
EC numbers: 3.1.1

The same reaction in each source database:
- MetaCyc RXN-16074: 4,6-dihydroxy-2-(hydroxymethyl)-3,5-dimethylbenzoate + H+ => 5,7-dihydroxy-4,6-dimethylphthalide + H2O
- Rhea 82611: 4,6-dihydroxy-2-(hydroxymethyl)-3,5-dimethylbenzoate + H(+) = 5,7-dihydroxy-4,6-dimethylphthalide + H2O
- ModelSEED rxn46091: H+ + 4,6-dihydroxy-2-(hydroxymethyl)-3,5-dimethylbenzoate = H2O + 5,7-dihydroxy-4,6-dimethylphthalide
